PathWhiz transport with no transporter recorded (Mus musculus)

PS(22:2(13Z,16Z)/22:5(4Z,7Z,10Z,13Z,16Z)): Endoplasmic Reticulum Membrane => Mitochondrial Inner Membrane
PE(22:2(13Z,16Z)/22:5(4Z,7Z,10Z,13Z,16Z)): Endoplasmic Reticulum Membrane <=> Mitochondrial Inner Membrane
PS(22:2(13Z,16Z)/22:5(7Z,10Z,13Z,16Z,19Z)): Endoplasmic Reticulum Membrane => Mitochondrial Inner Membrane
PE(22:2(13Z,16Z)/22:5(7Z,10Z,13Z,16Z,19Z)): Endoplasmic Reticulum Membrane <=> Mitochondrial Inner Membrane
PS(22:2(13Z,16Z)/22:6(4Z,7Z,10Z,13Z,16Z,19Z)): Endoplasmic Reticulum Membrane => Mitochondrial Inner Membrane
PE(22:2(13Z,16Z)/22:6(4Z,7Z,10Z,13Z,16Z,19Z)): Endoplasmic Reticulum Membrane <=> Mitochondrial Inner Membrane
PS(22:2(13Z,16Z)/24:0): Endoplasmic Reticulum Membrane => Mitochondrial Inner Membrane
PE(22:2(13Z,16Z)/24:0): Endoplasmic Reticulum Membrane <=> Mitochondrial Inner Membrane
PS(22:2(13Z,16Z)/24:1(15Z)): Endoplasmic Reticulum Membrane => Mitochondrial Inner Membrane
PE(22:2(13Z,16Z)/24:1(15Z)): Endoplasmic Reticulum Membrane <=> Mitochondrial Inner Membrane
PS(22:4(7Z,10Z,13Z,16Z)/22:4(7Z,10Z,13Z,16Z)): Endoplasmic Reticulum Membrane => Mitochondrial Inner Membrane
PE(22:4(7Z,10Z,13Z,16Z)/22:4(7Z,10Z,13Z,16Z)): Endoplasmic Reticulum Membrane <=> Mitochondrial Inner Membrane
PS(22:4(7Z,10Z,13Z,16Z)/22:5(4Z,7Z,10Z,13Z,16Z)): Endoplasmic Reticulum Membrane => Mitochondrial Inner Membrane
PE(22:4(7Z,10Z,13Z,16Z)/22:5(4Z,7Z,10Z,13Z,16Z)): Endoplasmic Reticulum Membrane <=> Mitochondrial Inner Membrane
PS(22:4(7Z,10Z,13Z,16Z)/22:5(7Z,10Z,13Z,16Z,19Z)): Endoplasmic Reticulum Membrane => Mitochondrial Inner Membrane
PE(22:4(7Z,10Z,13Z,16Z)/22:5(7Z,10Z,13Z,16Z,19Z)): Endoplasmic Reticulum Membrane <=> Mitochondrial Inner Membrane
PS(22:4(7Z,10Z,13Z,16Z)/22:6(4Z,7Z,10Z,13Z,16Z,19Z)): Endoplasmic Reticulum Membrane => Mitochondrial Inner Membrane
PE(22:4(7Z,10Z,13Z,16Z)/22:6(4Z,7Z,10Z,13Z,16Z,19Z)): Endoplasmic Reticulum Membrane <=> Mitochondrial Inner Membrane
PS(22:4(7Z,10Z,13Z,16Z)/24:0): Endoplasmic Reticulum Membrane => Mitochondrial Inner Membrane
PE(22:4(7Z,10Z,13Z,16Z)/24:0): Endoplasmic Reticulum Membrane <=> Mitochondrial Inner Membrane
PS(22:4(7Z,10Z,13Z,16Z)/24:1(15Z)): Endoplasmic Reticulum Membrane => Mitochondrial Inner Membrane
PE(22:4(7Z,10Z,13Z,16Z)/24:1(15Z)): Endoplasmic Reticulum Membrane <=> Mitochondrial Inner Membrane
PS(22:5(4Z,7Z,10Z,13Z,16Z)/22:5(4Z,7Z,10Z,13Z,16Z)): Endoplasmic Reticulum Membrane => Mitochondrial Inner Membrane
PE(22:5(4Z,7Z,10Z,13Z,16Z)/22:5(4Z,7Z,10Z,13Z,16Z)): Endoplasmic Reticulum Membrane <=> Mitochondrial Inner Membrane
PS(22:5(4Z,7Z,10Z,13Z,16Z)/22:5(7Z,10Z,13Z,16Z,19Z)): Endoplasmic Reticulum Membrane => Mitochondrial Inner Membrane
PE(22:5(4Z,7Z,10Z,13Z,16Z)/22:5(7Z,10Z,13Z,16Z,19Z)): Endoplasmic Reticulum Membrane <=> Mitochondrial Inner Membrane
PS(22:5(4Z,7Z,10Z,13Z,16Z)/22:6(4Z,7Z,10Z,13Z,16Z,19Z)): Endoplasmic Reticulum Membrane => Mitochondrial Inner Membrane
PE(22:5(4Z,7Z,10Z,13Z,16Z)/22:6(4Z,7Z,10Z,13Z,16Z,19Z)): Endoplasmic Reticulum Membrane <=> Mitochondrial Inner Membrane
PS(22:5(4Z,7Z,10Z,13Z,16Z)/24:0): Endoplasmic Reticulum Membrane => Mitochondrial Inner Membrane
PE(22:5(4Z,7Z,10Z,13Z,16Z)/24:0): Endoplasmic Reticulum Membrane <=> Mitochondrial Inner Membrane
PS(22:5(4Z,7Z,10Z,13Z,16Z)/24:1(15Z)): Endoplasmic Reticulum Membrane => Mitochondrial Inner Membrane
PE(22:5(4Z,7Z,10Z,13Z,16Z)/24:1(15Z)): Endoplasmic Reticulum Membrane <=> Mitochondrial Inner Membrane
PS(22:5(7Z,10Z,13Z,16Z,19Z)/22:5(7Z,10Z,13Z,16Z,19Z)): Endoplasmic Reticulum Membrane => Mitochondrial Inner Membrane
PE(22:5(7Z,10Z,13Z,16Z,19Z)/22:5(7Z,10Z,13Z,16Z,19Z)): Endoplasmic Reticulum Membrane <=> Mitochondrial Inner Membrane
PS(22:5(7Z,10Z,13Z,16Z,19Z)/22:6(4Z,7Z,10Z,13Z,16Z,19Z)): Endoplasmic Reticulum Membrane => Mitochondrial Inner Membrane
PE(22:5(7Z,10Z,13Z,16Z,19Z)/22:6(4Z,7Z,10Z,13Z,16Z,19Z)): Endoplasmic Reticulum Membrane <=> Mitochondrial Inner Membrane
PS(22:5(7Z,10Z,13Z,16Z,19Z)/24:0): Endoplasmic Reticulum Membrane => Mitochondrial Inner Membrane
PE(22:5(7Z,10Z,13Z,16Z,19Z)/24:0): Endoplasmic Reticulum Membrane <=> Mitochondrial Inner Membrane
PS(22:5(7Z,10Z,13Z,16Z,19Z)/24:1(15Z)): Endoplasmic Reticulum Membrane => Mitochondrial Inner Membrane
PE(22:5(7Z,10Z,13Z,16Z,19Z)/24:1(15Z)): Endoplasmic Reticulum Membrane <=> Mitochondrial Inner Membrane
PS(22:6(4Z,7Z,10Z,13Z,16Z,19Z)/22:6(4Z,7Z,10Z,13Z,16Z,19Z)): Endoplasmic Reticulum Membrane => Mitochondrial Inner Membrane
PE(22:6(4Z,7Z,10Z,13Z,16Z,19Z)/22:6(4Z,7Z,10Z,13Z,16Z,19Z)): Endoplasmic Reticulum Membrane <=> Mitochondrial Inner Membrane
PS(22:6(4Z,7Z,10Z,13Z,16Z,19Z)/24:0): Endoplasmic Reticulum Membrane => Mitochondrial Inner Membrane
PE(22:6(4Z,7Z,10Z,13Z,16Z,19Z)/24:0): Endoplasmic Reticulum Membrane <=> Mitochondrial Inner Membrane
PS(22:6(4Z,7Z,10Z,13Z,16Z,19Z)/24:1(15Z)): Endoplasmic Reticulum Membrane => Mitochondrial Inner Membrane
PE(22:6(4Z,7Z,10Z,13Z,16Z,19Z)/24:1(15Z)): Endoplasmic Reticulum Membrane <=> Mitochondrial Inner Membrane
PS(24:0/24:0): Endoplasmic Reticulum Membrane => Mitochondrial Inner Membrane
PE(24:0/24:0): Endoplasmic Reticulum Membrane <=> Mitochondrial Inner Membrane
PS(24:0/24:1(15Z)): Endoplasmic Reticulum Membrane => Mitochondrial Inner Membrane
PE(24:0/24:1(15Z)): Endoplasmic Reticulum Membrane <=> Mitochondrial Inner Membrane
PS(24:1(15Z)/24:1(15Z)): Endoplasmic Reticulum Membrane => Mitochondrial Inner Membrane
PE(24:1(15Z)/24:1(15Z)): Endoplasmic Reticulum Membrane <=> Mitochondrial Inner Membrane
PA(18:2(9Z,12Z)/18:2(9Z,12Z)): Mitochondrial Outer Membrane => Mitochondrial Inner Membrane
PA(18:2(9Z,12Z)/20:4(5Z,8Z,11Z,14Z)): Mitochondrial Outer Membrane => Mitochondrial Inner Membrane
PA(18:2(9Z,12Z)/20:4(8Z,11Z,14Z,17Z)): Mitochondrial Outer Membrane => Mitochondrial Inner Membrane
PA(18:2(9Z,12Z)/22:5(4Z,7Z,10Z,13Z,16Z)): Mitochondrial Outer Membrane => Mitochondrial Inner Membrane
PA(18:2(9Z,12Z)/22:5(7Z,10Z,13Z,16Z,19Z)): Mitochondrial Outer Membrane => Mitochondrial Inner Membrane
PA(18:2(9Z,12Z)/22:6(4Z,7Z,10Z,13Z,16Z,19Z)): Mitochondrial Outer Membrane => Mitochondrial Inner Membrane
PA(20:1(11Z)/18:2(9Z,12Z)): Mitochondrial Outer Membrane => Mitochondrial Inner Membrane
PA(20:2(11Z,14Z)/18:2(9Z,12Z)): Mitochondrial Outer Membrane => Mitochondrial Inner Membrane
PA(20:3(5Z,8Z,11Z)/18:2(9Z,12Z)): Mitochondrial Outer Membrane => Mitochondrial Inner Membrane
PA(20:3(5Z,8Z,11Z)/20:3(5Z,8Z,11Z)): Mitochondrial Outer Membrane => Mitochondrial Inner Membrane
PA(20:3(5Z,8Z,11Z)/20:3(8Z,11Z,14Z)): Mitochondrial Outer Membrane => Mitochondrial Inner Membrane
PA(20:3(8Z,11Z,14Z)/18:2(9Z,12Z)): Mitochondrial Outer Membrane => Mitochondrial Inner Membrane
PA(20:3(8Z,11Z,14Z)/20:3(5Z,8Z,11Z)): Mitochondrial Outer Membrane => Mitochondrial Inner Membrane
PA(20:3(8Z,11Z,14Z)/20:3(8Z,11Z,14Z)): Mitochondrial Outer Membrane => Mitochondrial Inner Membrane
PA(20:4(5Z,8Z,11Z,14Z)/16:0): Mitochondrial Outer Membrane => Mitochondrial Inner Membrane
PA(20:4(5Z,8Z,11Z,14Z)/16:1(9Z)): Mitochondrial Outer Membrane => Mitochondrial Inner Membrane
PA(20:4(5Z,8Z,11Z,14Z)/18:0): Mitochondrial Outer Membrane => Mitochondrial Inner Membrane
PA(20:4(5Z,8Z,11Z,14Z)/18:1(11Z)): Mitochondrial Outer Membrane => Mitochondrial Inner Membrane
PA(20:4(5Z,8Z,11Z,14Z)/18:1(9Z)): Mitochondrial Outer Membrane => Mitochondrial Inner Membrane
PA(20:4(5Z,8Z,11Z,14Z)/18:2(9Z,12Z)): Mitochondrial Outer Membrane => Mitochondrial Inner Membrane
PA(20:4(5Z,8Z,11Z,14Z)/20:1(11Z)): Mitochondrial Outer Membrane => Mitochondrial Inner Membrane
PA(20:4(5Z,8Z,11Z,14Z)/20:2(11Z,14Z)): Mitochondrial Outer Membrane => Mitochondrial Inner Membrane
PA(20:4(5Z,8Z,11Z,14Z)/20:3(5Z,8Z,11Z)): Mitochondrial Outer Membrane => Mitochondrial Inner Membrane
PA(20:4(5Z,8Z,11Z,14Z)/20:3(8Z,11Z,14Z)): Mitochondrial Outer Membrane => Mitochondrial Inner Membrane
PA(20:4(5Z,8Z,11Z,14Z)/20:4(5Z,8Z,11Z,14Z)): Mitochondrial Outer Membrane => Mitochondrial Inner Membrane
PA(20:4(5Z,8Z,11Z,14Z)/20:4(8Z,11Z,14Z,17Z)): Mitochondrial Outer Membrane => Mitochondrial Inner Membrane
PA(20:4(5Z,8Z,11Z,14Z)/22:5(4Z,7Z,10Z,13Z,16Z)): Mitochondrial Outer Membrane => Mitochondrial Inner Membrane
PA(20:4(5Z,8Z,11Z,14Z)/22:5(7Z,10Z,13Z,16Z,19Z)): Mitochondrial Outer Membrane => Mitochondrial Inner Membrane
PA(20:4(5Z,8Z,11Z,14Z)/22:6(4Z,7Z,10Z,13Z,16Z,19Z)): Mitochondrial Outer Membrane => Mitochondrial Inner Membrane
PA(20:4(8Z,11Z,14Z,17Z)/18:2(9Z,12Z)): Mitochondrial Outer Membrane => Mitochondrial Inner Membrane
PA(20:4(8Z,11Z,14Z,17Z)/20:1(11Z)): Mitochondrial Outer Membrane => Mitochondrial Inner Membrane
PA(20:4(8Z,11Z,14Z,17Z)/20:2(11Z,14Z)): Mitochondrial Outer Membrane => Mitochondrial Inner Membrane
PA(20:4(8Z,11Z,14Z,17Z)/20:3(5Z,8Z,11Z)): Mitochondrial Outer Membrane => Mitochondrial Inner Membrane
PA(20:4(8Z,11Z,14Z,17Z)/20:3(8Z,11Z,14Z)): Mitochondrial Outer Membrane => Mitochondrial Inner Membrane